Relations of Homo sapiens LIPT1 in Comparative Toxicogenomics Database, through Pathway Commons

LIPT1 is affected by 2-palmitoylglycerol [PMID 37199045]; Arsenic [PMID 25304211]; Copper [PMID 24690739]; Selenium [PMID 19244175]; Vitamin E [PMID 19244175]; aristolochic acid A [PMID 33212167]; atrazine [PMID 22378314]; benzo[a]pyrene [PMID 27901495]; cisplatin [PMID 27392435]; copper(II) sulfate [PMID 19549813]; cyclosporin A [PMID 25562108]; disulfiram [PMID 24690739]; diuron [PMID 35967413]; doxorubicin [PMID 29803840]; formaldehyde [PMID 20655997]; gallic acid [PMID 34408198]; quercetin [PMID 21632981]; valproic acid [PMID 23179753, 24383497, 24935251, 25192806, 25979313, 27188386 and 1 more].